# Evc-Evc2-Smo complex
Organism: Mus musculus
Source: CORUM 5.0

Subunits:
1. Evc
2. Evc2
3. Smo